Organism: Bos taurus
Type: enzyme
General function: Involved in L-amino acid transmembrane transporter acti

Associated metabolites
trans-Aconitic acid

Protein: Solute carrier family 7 member 8 (gene SLC7A8, UniProt A7Y461, BMDBP01770)